Caption: Model for the involvement of JAB1 in TNF-α signaling pathway. Although TRAF2-JAB1 forms a complex in the cytosol, the activation of kinase(s) because of TNF-α stimulation leads to the replacement of a suppressor with activated kinase(s), which is associated with JAB1. As a result, JAB1-mediated activation of TRAF2 is initiated by a cascade of phosphorylation reactions followed by ubiquitination TRAF2 at position of K63. Eventually, TRAF2 is activated and recruited to the TNFR1 complex.
Paper: JAB1 Determines the Response of Rheumatoid Arthritis Synovial Fibroblasts to Tumor Necrosis Factor-α. Jianhua Wang, et al. Am J Pathol. 2006 Sep;169(3):889-902. PMC1698810, F8
Pathway figure: Model for the involvement of JAB1 in TNFA signaling pathway
